ATOSA (KIAA1370)
Signalling relations curated in SPIKE. Organism: Homo sapiens.

- Interacts with: APC (Y2H) [PMID 20936779]